TRIOBP (Homo sapiens): relations recorded in PhosphoSitePlus

TRIOBP has its phosphorylation controlled by NEK2 [PMID 24692559]; PLK1 [PMID 22820163, 24692559].